ICD-10 International Classification of Diseases (part 3 of 14)
KEGG BRITE hierarchy br08410

4. Endocrine, nutritional and metabolic diseases (E00-E90)
    E05.1  Thyrotoxicosis with toxic single thyroid nodule
    E05.2  Thyrotoxicosis with toxic multinodular goitre
    E05.3  Thyrotoxicosis from ectopic thyroid tissue
    E05.4  Thyrotoxicosis factitia
    E05.5  Thyroid crisis or storm
    E05.8  Other thyrotoxicosis
    E05.9  Thyrotoxicosis, unspecified
  E06  Thyroiditis
    E06.0  Acute thyroiditis
    E06.1  Subacute thyroiditis
    E06.2  Chronic thyroiditis with transient thyrotoxicosis
    E06.3  Autoimmune thyroiditis
    E06.4  Drug-induced thyroiditis
    E06.5  Other chronic thyroiditis
    E06.9  Thyroiditis, unspecified
  E07  Other disorders of thyroid
    E07.0  Hypersecretion of calcitonin
    E07.1  Dyshormogenetic goitre
    E07.8  Other specified disorders of thyroid
    E07.9  Disorder of thyroid, unspecified
E10-E14  Diabetes mellitus
  E10  Insulin-dependent diabetes mellitus
    E10.0  Insulin-dependent diabetes mellitus: With coma
    E10.1  Insulin-dependent diabetes mellitus: With ketoacidosis
    E10.2  Insulin-dependent diabetes mellitus: With renal complications
    E10.3  Insulin-dependent diabetes mellitus: With ophthalmic complications
    E10.4  Insulin-dependent diabetes mellitus: With neurological complications
    E10.5  Insulin-dependent diabetes mellitus: With peripheral circulatory complications
    E10.6  Insulin-dependent diabetes mellitus: With other specified complications
    E10.7  Insulin-dependent diabetes mellitus: With multiple complications
    E10.8  Insulin-dependent diabetes mellitus: With unspecified complications
    E10.9  Insulin-dependent diabetes mellitus: Without complications
  E11  Non-insulin-dependent diabetes mellitus
    E11.0  Non-insulin-dependent diabetes mellitus: With coma
    E11.1  Non-insulin-dependent diabetes mellitus: With ketoacidosis
    E11.2  Non-insulin-dependent diabetes mellitus: With renal complications
    E11.3  Non-insulin-dependent diabetes mellitus: With ophthalmic complications
    E11.4  Non-insulin-dependent diabetes mellitus: With neurological complications
    E11.5  Non-insulin-dependent diabetes mellitus: With peripheral circulatory complications
    E11.6  Non-insulin-dependent diabetes mellitus: With other specified complications
    E11.7  Non-insulin-dependent diabetes mellitus: With multiple complications
    E11.8  Non-insulin-dependent diabetes mellitus: With unspecified complications
    E11.9  Non-insulin-dependent diabetes mellitus: Without complications
  E12  Malnutrition-related diabetes mellitus
    E12.0  Malnutrition-related diabetes mellitus: With coma
    E12.1  Malnutrition-related diabetes mellitus: With ketoacidosis
    E12.2  Malnutrition-related diabetes mellitus: With renal complications
    E12.3  Malnutrition-related diabetes mellitus: With ophthalmic complications
    E12.4  Malnutrition-related diabetes mellitus: With neurological complications
    E12.5  Malnutrition-related diabetes mellitus: With peripheral circulatory complications
    E12.6  Malnutrition-related diabetes mellitus: With other specified complications
    E12.7  Malnutrition-related diabetes mellitus: With multiple complications
    E12.8  Malnutrition-related diabetes mellitus: With unspecified complications
    E12.9  Malnutrition-related diabetes mellitus: Without complications
  E13  Other specified diabetes mellitus
    E13.0  Other specified diabetes mellitus: With coma
    E13.1  Other specified diabetes mellitus: With ketoacidosis
    E13.2  Other specified diabetes mellitus: With renal complications
    E13.3  Other specified diabetes mellitus: With ophthalmic complications
    E13.4  Other specified diabetes mellitus: With neurological complications
    E13.5  Other specified diabetes mellitus: With peripheral circulatory complications
    E13.6  Other specified diabetes mellitus: With other specified complications
    E13.7  Other specified diabetes mellitus: With multiple complications
    E13.8  Other specified diabetes mellitus: With unspecified complications
    E13.9  Other specified diabetes mellitus: Without complications
  E14  Unspecified diabetes mellitus
    E14.0  Unspecified diabetes mellitus: With coma
    E14.1  Unspecified diabetes mellitus: With ketoacidosis
    E14.2  Unspecified diabetes mellitus: With renal complications
    E14.3  Unspecified diabetes mellitus: With ophthalmic complications
    E14.4  Unspecified diabetes mellitus: With neurological complications
    E14.5  Unspecified diabetes mellitus: With peripheral circulatory complications
    E14.6  Unspecified diabetes mellitus: With other specified complications
    E14.7  Unspecified diabetes mellitus: With multiple complications
    E14.8  Unspecified diabetes mellitus: With unspecified complications
    E14.9  Unspecified diabetes mellitus: Without complications
E15-E16  Other disorders of glucose regulation and pancreatic internal secretion
  E15  Nondiabetic hypoglycaemic coma
  E16  Other disorders of pancreatic internal secretion
    E16.0  Drug-induced hypoglycaemia without coma
    E16.1  Other hypoglycaemia
    E16.2  Hypoglycaemia, unspecified
    E16.3  Increased secretion of glucagon
    E16.4  Abnormal secretion of gastrin
    E16.8  Other specified disorders of pancreatic internal secretion
    E16.9  Disorder of pancreatic internal secretion, unspecified
E20-E35  Disorders of other endocrine glands
  E20  Hypoparathyroidism
    E20.0  Idiopathic hypoparathyroidism
    E20.1  Pseudohypoparathyroidism
    E20.8  Other hypoparathyroidism
    E20.9  Hypoparathyroidism, unspecified
  E21  Hyperparathyroidism and other disorders of parathyroid gland
    E21.0  Primary hyperparathyroidism
    E21.1  Secondary hyperparathyroidism, not elsewhere classified
    E21.2  Other hyperparathyroidism
    E21.3  Hyperparathyroidism, unspecified
    E21.4  Other specified disorders of parathyroid gland
    E21.5  Disorder of parathyroid gland, unspecified
  E22  Hyperfunction of pituitary gland
    E22.0  Acromegaly and pituitary gigantism
    E22.1  Hyperprolactinaemia
    E22.2  Syndrome of inappropriate secretion of antidiuretic hormone
    E22.8  Other hyperfunction of pituitary gland
    E22.9  Hyperfunction of pituitary gland, unspecified
  E23  Hypofunction and other disorders of pituitary gland
    E23.0  Hypopituitarism
    E23.1  Drug-induced hypopituitarism
    E23.2  Diabetes insipidus
    E23.3  Hypothalamic dysfunction, not elsewhere classified
    E23.6  Other disorders of pituitary gland
    E23.7  Disorder of pituitary gland, unspecified
  E24  Cushing syndrome
    E24.0  Pituitary-dependent Cushing disease
    E24.1  Nelson syndrome
    E24.2  Drug-induced Cushing syndrome
    E24.3  Ectopic ACTH syndrome
    E24.4  Alcohol-induced pseudo-Cushing syndrome
    E24.8  Other Cushing syndrome
    E24.9  Cushing syndrome, unspecified
  E25  Adrenogenital disorders
    E25.0  Congenital adrenogenital disorders associated with enzyme deficiency
    E25.8  Other adrenogenital disorders
    E25.9  Adrenogenital disorder, unspecified
  E26  Hyperaldosteronism
    E26.0  Primary hyperaldosteronism
    E26.1  Secondary hyperaldosteronism
    E26.8  Other hyperaldosteronism
    E26.9  Hyperaldosteronism, unspecified
  E27  Other disorders of adrenal gland
    E27.0  Other adrenocortical overactivity
    E27.1  Primary adrenocortical insufficiency
    E27.2  Addisonian crisis
    E27.3  Drug-induced adrenocortical insufficiency
    E27.4  Other and unspecified adrenocortical insufficiency
    E27.5  Adrenomedullary hyperfunction
    E27.8  Other specified disorders of adrenal gland
    E27.9  Disorder of adrenal gland, unspecified
  E28  Ovarian dysfunction
    E28.0  Ovarian dysfunction: Estrogen excess
    E28.1  Ovarian dysfunction: Androgen excess
    E28.2  Polycystic ovarian syndrome
    E28.3  Primary ovarian failure
    E28.8  Other ovarian dysfunction
    E28.9  Ovarian dysfunction, unspecified
  E29  Testicular dysfunction
    E29.0  Testicular hyperfunction
    E29.1  Testicular hypofunction
    E29.8  Other testicular dysfunction
    E29.9  Testicular dysfunction, unspecified
  E30  Disorders of puberty, not elsewhere classified
    E30.0  Delayed puberty
    E30.1  Precocious puberty
    E30.8  Other disorders of puberty
    E30.9  Disorder of puberty, unspecified
  E31  Polyglandular dysfunction
    E31.0  Autoimmune polyglandular failure
    E31.1  Polyglandular hyperfunction
    E31.8  Other polyglandular dysfunction
    E31.9  Polyglandular dysfunction, unspecified
  E32  Diseases of thymus
    E32.0  Persistent hyperplasia of thymus
    E32.1  Abscess of thymus
    E32.8  Other diseases of thymus
    E32.9  Disease of thymus, unspecified
  E34  Other endocrine disorders
    E34.0  Carcinoid syndrome
    E34.1  Other hypersecretion of intestinal hormones
    E34.2  Ectopic hormone secretion, not elsewhere classified
    E34.3  Short stature, not elsewhere classified
    E34.4  Constitutional tall stature
    E34.5  Androgen resistance syndrome
    E34.8  Other specified endocrine disorders
    E34.9  Endocrine disorder, unspecified
  E35  Disorders of endocrine glands in diseases classified elsewhere
    E35.0  Disorders of thyroid gland in diseases classified elsewhere
    E35.1  Disorders of adrenal glands in diseases classified elsewhere
    E35.8  Disorders of other endocrine glands in diseases classified elsewhere
E40-E46  Malnutrition
  E40  Kwashiorkor
  E41  Nutritional marasmus
  E42  Marasmic kwashiorkor
  E43  Unspecified severe protein-energy malnutrition
  E44  Protein-energy malnutrition of moderate and mild degree
    E44.0  Moderate protein-energy malnutrition
    E44.1  Mild protein-energy malnutrition
  E45  Retarded development following protein-energy malnutrition
  E46  Unspecified protein-energy malnutrition
E50-E64  Other nutritional deficiencies
  E50  Vitamin A deficiency
    E50.0  Vitamin A deficiency with conjunctival xerosis
    E50.1  Vitamin A deficiency with Bitot spot and conjunctival xerosis
    E50.2  Vitamin A deficiency with corneal xerosis
    E50.3  Vitamin A deficiency with corneal ulceration and xerosis
    E50.4  Vitamin A deficiency with keratomalacia
    E50.5  Vitamin A deficiency with night blindness
    E50.6  Vitamin A deficiency with xerophthalmic scars of cornea
    E50.7  Other ocular manifestations of vitamin A deficiency
    E50.8  Other manifestations of vitamin A deficiency
    E50.9  Vitamin A deficiency, unspecified
  E51  Thiamine deficiency
    E51.1  Beriberi
    E51.2  Wernicke encephalopathy
    E51.8  Other manifestations of thiamine deficiency
    E51.9  Thiamine deficiency, unspecified
  E52  Niacin deficiency [pellagra]
  E53  Deficiency of other B group vitamins
    E53.0  Riboflavin deficiency
    E53.1  Pyridoxine deficiency
    E53.8  Deficiency of other specified B group vitamins
    E53.9  Vitamin B deficiency, unspecified
  E54  Ascorbic acid deficiency
  E55  Vitamin D deficiency
    E55.0  Rickets, active
    E55.9  Vitamin D deficiency, unspecified
  E56  Other vitamin deficiencies
    E56.0  Deficiency of vitamin E
    E56.1  Deficiency of vitamin K
    E56.8  Deficiency of other vitamins
    E56.9  Vitamin deficiency, unspecified
  E58  Dietary calcium deficiency
  E59  Dietary selenium deficiency
  E60  Dietary zinc deficiency
  E61  Deficiency of other nutrient elements
    E61.0  Copper deficiency
    E61.1  Iron deficiency
    E61.2  Magnesium deficiency
    E61.3  Manganese deficiency
    E61.4  Chromium deficiency
    E61.5  Molybdenum deficiency
    E61.6  Vanadium deficiency
    E61.7  Deficiency of multiple nutrient elements
    E61.8  Deficiency of other specified nutrient elements
    E61.9  Deficiency of nutrient element, unspecified
  E63  Other nutritional deficiencies
    E63.0  Essential fatty acid [EFA] deficiency
    E63.1  Imbalance of constituents of food intake
    E63.8  Other specified nutritional deficiencies
    E63.9  Nutritional deficiency, unspecified
  E64  Sequelae of malnutrition and other nutritional deficiencies
    E64.0  Sequelae of protein-energy malnutrition
    E64.1  Sequelae of vitamin A deficiency
    E64.2  Sequelae of vitamin C deficiency
    E64.3  Sequelae of rickets
    E64.8  Sequelae of other nutritional deficiencies
    E64.9  Sequelae of unspecified nutritional deficiency
E65-E68  Obesity and other hyperalimentation
  E65  Localized adiposity
  E66  Obesity
    E66.0  Obesity due to excess calories
    E66.1  Drug-induced obesity
    E66.2  Extreme obesity with alveolar hypoventilation
    E66.8  Other obesity
    E66.9  Obesity, unspecified
  E67  Other hyperalimentation
    E67.0  Hypervitaminosis A
    E67.1  Hypercarotenaemia
    E67.2  Megavitamin-B6 syndrome
    E67.3  Hypervitaminosis D
    E67.8  Other specified hyperalimentation
  E68  Sequelae of hyperalimentation
E70-E90  Metabolic disorders
  E70  Disorders of aromatic amino-acid metabolism
    E70.0  Classical phenylketonuria
    E70.1  Other hyperphenylalaninaemias
    E70.2  Disorders of tyrosine metabolism
    E70.3  Albinism
    E70.8  Other disorders of aromatic amino-acid metabolism
    E70.9  Disorder of aromatic amino-acid metabolism, unspecified
  E71  Disorders of branched-chain amino-acid metabolism and fatty-acid metabolism
    E71.0  Maple-syrup-urine disease
    E71.1  Other disorders of branched-chain amino-acid metabolism
    E71.2  Disorder of branched-chain amino-acid metabolism, unspecified
    E71.3  Disorders of fatty-acid metabolism
  E72  Other disorders of amino-acid metabolism
    E72.0  Disorders of amino-acid transport
    E72.1  Disorders of sulfur-bearing amino-acid metabolism
    E72.2  Disorders of urea cycle metabolism
    E72.3  Disorders of lysine and hydroxylysine metabolism
    E72.4  Disorders of ornithine metabolism
    E72.5  Disorders of glycine metabolism
    E72.8  Other specified disorders of amino-acid metabolism
    E72.9  Disorder of amino-acid metabolism, unspecified
  E73  Lactose intolerance
    E73.0  Congenital lactase deficiency
    E73.1  Secondary lactase deficiency
    E73.8  Other lactose intolerance
    E73.9  Lactose intolerance, unspecified
  E74  Other disorders of carbohydrate metabolism
    E74.0  Glycogen storage disease
    E74.1  Disorders of fructose metabolism
    E74.2  Disorders of galactose metabolism
    E74.3  Other disorders of intestinal carbohydrate absorption
    E74.4  Disorders of pyruvate metabolism and gluconeogenesis
    E74.8  Other specified disorders of carbohydrate metabolism
    E74.9  Disorder of carbohydrate metabolism, unspecified
  E75  Disorders of sphingolipid metabolism and other lipid storage disorders
    E75.0  GM2 gangliosidosis
    E75.1  Other gangliosidosis
    E75.2  Other sphingolipidosis
    E75.3  Sphingolipidosis, unspecified
    E75.4  Neuronal ceroid lipofuscinosis
    E75.5  Other lipid storage disorders
    E75.6  Lipid storage disorder, unspecified
  E76  Disorders of glycosaminoglycan metabolism
    E76.0  Mucopolysaccharidosis, type I
    E76.1  Mucopolysaccharidosis, type II
    E76.2  Other mucopolysaccharidoses
    E76.3  Mucopolysaccharidosis, unspecified
    E76.8  Other disorders of glucosaminoglycan metabolism
    E76.9  Disorder of glucosaminoglycan metabolism, unspecified
  E77  Disorders of glycoprotein metabolism
    E77.0  Defects in post-translational modification of lysosomal enzymes
    E77.1  Defects in glycoprotein degradation
    E77.8  Other disorders of glycoprotein metabolism
    E77.9  Disorder of glycoprotein metabolism, unspecified
  E78  Disorders of lipoprotein metabolism and other lipidaemias
    E78.0  Pure hypercholesterolaemia
    E78.1  Pure hyperglyceridaemia
    E78.2  Mixed hyperlipidaemia
    E78.3  Hyperchylomicronaemia
    E78.4  Other hyperlipidaemia
    E78.5  Hyperlipidaemia, unspecified
    E78.6  Lipoprotein deficiency
    E78.8  Other disorders of lipoprotein metabolism
    E78.9  Disorder of lipoprotein metabolism, unspecified
  E79  Disorders of purine and pyrimidine metabolism
    E79.0  Hyperuricaemia without signs of inflammatory arthritis and tophaceous disease
    E79.1  Lesch-Nyhan syndrome
    E79.8  Other disorders of purine and pyrimidine metabolism
    E79.9  Disorder of purine and pyrimidine metabolism, unspecified
  E80  Disorders of porphyrin and bilirubin metabolism
    E80.0  Hereditary erythropoietic porphyria
    E80.1  Porphyria cutanea tarda
    E80.2  Other porphyria
    E80.3  Defects of catalase and peroxidase
    E80.4  Gilbert syndrome
    E80.5  Crigler-Najjar syndrome
    E80.6  Other disorders of bilirubin metabolism
    E80.7  Disorder of bilirubin metabolism, unspecified
  E83  Disorders of mineral metabolism
    E83.0  Disorders of copper metabolism
    E83.1  Disorders of iron metabolism
    E83.2  Disorders of zinc metabolism
    E83.3  Disorders of phosphorus metabolism and phosphatases
    E83.4  Disorders of magnesium metabolism
    E83.5  Disorders of calcium metabolism
    E83.8  Other disorders of mineral metabolism
    E83.9  Disorder of mineral metabolism, unspecified
  E84  Cystic fibrosis
    E84.0  Cystic fibrosis with pulmonary manifestations
    E84.1  Cystic fibrosis with intestinal manifestations
    E84.8  Cystic fibrosis with other manifestations
    E84.9  Cystic fibrosis, unspecified
  E85  Amyloidosis
    E85.0  Non-neuropathic heredofamilial amyloidosis
    E85.1  Neuropathic heredofamilial amyloidosis
    E85.2  Heredofamilial amyloidosis, unspecified
    E85.3  Secondary systemic amyloidosis
    E85.4  Organ-limited amyloidosis
    E85.8  Other amyloidosis
    E85.9  Amyloidosis, unspecified
  E86  Volume depletion
  E87  Other disorders of fluid, electrolyte and acid-base balance
    E87.0  Hyperosmolality and hypernatraemia
    E87.1  Hypo-osmolality and hyponatraemia
    E87.2  Acidosis
    E87.3  Alkalosis
    E87.4  Mixed disorder of acid-base balance
    E87.5  Hyperkalaemia
    E87.6  Hypokalaemia
    E87.7  Fluid overload
    E87.8  Other disorders of electrolyte and fluid balance, not elsewhere classified
  E88  Other metabolic disorders
    E88.0  Disorders of plasma-protein metabolism, not elsewhere classified
    E88.1  Lipodystrophy, not elsewhere classified
    E88.2  Lipomatosis, not elsewhere classified
    E88.3  Tumour lysis syndrome
    E88.8  Other specified metabolic disorders
    E88.9  Metabolic disorder, unspecified
  E89  Postprocedural endocrine and metabolic disorders, not elsewhere classified
    E89.0  Postprocedural hypothyroidism
    E89.1  Postprocedural hypoinsulinaemia
    E89.2  Postprocedural hypoparathyroidism
    E89.3  Postprocedural hypopituitarism
    E89.4  Postprocedural ovarian failure
    E89.5  Postprocedural testicular hypofunction
    E89.6  Postprocedural adrenocortical(-medullary) hypofunction
    E89.8  Other postprocedural endocrine and metabolic disorders
    E89.9  Postprocedural endocrine and metabolic disorder, unspecified
  E90  Nutritional and metabolic disorders in diseases classified elsewhere

5. Mental and behavioural disorders (F00-F99)
F00-F09  Organic, including symptomatic, mental disorders
  F00  Dementia in Alzheimer disease
    F00.0  Dementia in Alzheimer disease with early onset
    F00.1  Dementia in Alzheimer disease with late onset
    F00.2  Dementia in Alzheimer disease, atypical or mixed type
    F00.9  Dementia in Alzheimer disease, unspecified
  F01  Vascular dementia
    F01.0  Vascular dementia of acute onset
    F01.1  Multi-infarct dementia
    F01.2  Subcortical vascular dementia
    F01.3  Mixed cortical and subcortical vascular dementia
    F01.8  Other vascular dementia
    F01.9  Vascular dementia, unspecified
  F02  Dementia in other diseases classified elsewhere
    F02.0  Dementia in Pick disease
    F02.1  Dementia in Creutzfeldt-Jakob disease
    F02.2  Dementia in Huntington disease
    F02.3  Dementia in Parkinson disease
    F02.4  Dementia in human immunodeficiency virus [HIV] disease
    F02.8  Dementia in other specified diseases classified elsewhere
  F03  Unspecified dementia
  F04  Organic amnesic syndrome, not induced by alcohol and other psychoactive substances
  F05  Delirium, not induced by alcohol and other psychoactive substances
    F05.0  Delirium not superimposed on dementia, so described
    F05.1  Delirium superimposed on dementia
    F05.8  Other delirium
    F05.9  Delirium, unspecified
  F06  Other mental disorders due to brain damage and dysfunction and to physical disease
    F06.0  Organic hallucinosis
    F06.1  Organic catatonic disorder
    F06.2  Organic delusional [schizophrenia-like] disorder
    F06.3  Organic mood [affective] disorders
    F06.4  Organic anxiety disorder
    F06.5  Organic dissociative disorder
    F06.6  Organic emotionally labile [asthenic] disorder
    F06.7  Mild cognitive disorder
    F06.8  Other specified mental disorders due to brain damage and dysfunction and to physical disease
    F06.9  Unspecified mental disorder due to brain damage and dysfunction and to physical disease
  F07  Personality and behavioural disorders due to brain disease, damage and dysfunction
    F07.0  Organic personality disorder
    F07.1  Postencephalitic syndrome
    F07.2  Postconcussional syndrome
    F07.8  Other organic personality and behavioural disorders due to brain disease, damage and dysfunction
    F07.9  Unspecified organic personality and behavioural disorder due to brain disease, damage and dysfunction
  F09  Unspecified organic or symptomatic mental disorder
F10-F19  Mental and behavioural disorders due to psychoactive substance use
  F10  Mental and behavioural disorders due to use of alcohol
    F10.0  Mental and behavioural disorders due to use of alcohol: Acute intoxication
    F10.1  Mental and behavioural disorders due to use of alcohol: Harmful use
    F10.2  Mental and behavioural disorders due to use of alcohol: Dependence syndrome
    F10.3  Mental and behavioural disorders due to use of alcohol: Withdrawal state
    F10.4  Mental and behavioural disorders due to use of alcohol: Withdrawal state with delirium
    F10.5  Mental and behavioural disorders due to use of alcohol: Psychotic disorder
    F10.6  Mental and behavioural disorders due to use of alcohol: Amnesic syndrome
    F10.7  Mental and behavioural disorders due to use of alcohol: Residual and late-onset psychotic disorder
    F10.8  Mental and behavioural disorders due to use of alcohol: Other mental and behavioural disorders
    F10.9  Mental and behavioural disorders due to use of alcohol: Unspecified mental and behavioural disorder
  F11  Mental and behavioural disorders due to use of opioids
    F11.0  Mental and behavioural disorders due to use of opioids: Acute intoxication
    F11.1  Mental and behavioural disorders due to use of opioids: Harmful use
    F11.2  Mental and behavioural disorders due to use of opioids: Dependence syndrome
    F11.3  Mental and behavioural disorders due to use of opioids: Withdrawal state
    F11.4  Mental and behavioural disorders due to use of opioids: Withdrawal state with delirium
    F11.5  Mental and behavioural disorders due to use of opioids: Psychotic disorder
    F11.6  Mental and behavioural disorders due to use of opioids: Amnesic syndrome
    F11.7  Mental and behavioural disorders due to use of opioids: Residual and late-onset psychotic disorder
    F11.8  Mental and behavioural disorders due to use of opioids: Other mental and behavioural disorders
    F11.9  Mental and behavioural disorders due to use of opioids: Unspecified mental and behavioural disorder
  F12  Mental and behavioural disorders due to use of cannabinoids
    F12.0  Mental and behavioural disorders due to use of cannabinoids: Acute intoxication
    F12.1  Mental and behavioural disorders due to use of cannabinoids: Harmful use
    F12.2  Mental and behavioural disorders due to use of cannabinoids: Dependence syndrome
    F12.3  Mental and behavioural disorders due to use of cannabinoids: Withdrawal state
    F12.4  Mental and behavioural disorders due to use of cannabinoids: Withdrawal state with delirium
    F12.5  Mental and behavioural disorders due to use of cannabinoids: Psychotic disorder
    F12.6  Mental and behavioural disorders due to use of cannabinoids: Amnesic syndrome
    F12.7  Mental and behavioural disorders due to use of cannabinoids: Residual and late-onset psychotic disorder
    F12.8  Mental and behavioural disorders due to use of cannabinoids: Other mental and behavioural disorders
    F12.9  Mental and behavioural disorders due to use of cannabinoids: Unspecified mental and behavioural disorder
  F13  Mental and behavioural disorders due to use of sedatives or hypnotics
    F13.0  Mental and behavioural disorders due to use of sedatives or hypnotics: Acute intoxication
    F13.1  Mental and behavioural disorders due to use of sedatives or hypnotics: Harmful use
    F13.2  Mental and behavioural disorders due to use of sedatives or hypnotics: Dependence syndrome
    F13.3  Mental and behavioural disorders due to use of sedatives or hypnotics: Withdrawal state
    F13.4  Mental and behavioural disorders due to use of sedatives or hypnotics: Withdrawal state with delirium
    F13.5  Mental and behavioural disorders due to use of sedatives or hypnotics: Psychotic disorder
    F13.6  Mental and behavioural disorders due to use of sedatives or hypnotics: Amnesic syndrome
    F13.7  Mental and behavioural disorders due to use of sedatives or hypnotics: Residual and late-onset psychotic disorder
    F13.8  Mental and behavioural disorders due to use of sedatives or hypnotics: Other mental and behavioural disorders
    F13.9  Mental and behavioural disorders due to use of sedatives or hypnotics: Unspecified mental and behavioural disorder
  F14  Mental and behavioural disorders due to use of cocaine
    F14.0  Mental and behavioural disorders due to use of cocaine: Acute intoxication
    F14.1  Mental and behavioural disorders due to use of cocaine: Harmful use
    F14.2  Mental and behavioural disorders due to use of cocaine: Dependence syndrome
    F14.3  Mental and behavioural disorders due to use of cocaine: Withdrawal state
    F14.4  Mental and behavioural disorders due to use of cocaine: Withdrawal state with delirium
    F14.5  Mental and behavioural disorders due to use of cocaine: Psychotic disorder
    F14.6  Mental and behavioural disorders due to use of cocaine: Amnesic syndrome
    F14.7  Mental and behavioural disorders due to use of cocaine: Residual and late-onset psychotic disorder
    F14.8  Mental and behavioural disorders due to use of cocaine: Other mental and behavioural disorders
    F14.9  Mental and behavioural disorders due to use of cocaine: Unspecified mental and behavioural disorder
  F15  Mental and behavioural disorders due to use of other stimulants, including caffeine
    F15.0  Mental and behavioural disorders due to use of other stimulants, including caffeine: Acute intoxication
    F15.1  Mental and behavioural disorders due to use of other stimulants, including caffeine: Harmful use
    F15.2  Mental and behavioural disorders due to use of other stimulants, including caffeine: Dependence syndrome
    F15.3  Mental and behavioural disorders due to use of other stimulants, including caffeine: Withdrawal state
    F15.4  Mental and behavioural disorders due to use of other stimulants, including caffeine: Withdrawal state with delirium
    F15.5  Mental and behavioural disorders due to use of other stimulants, including caffeine: Psychotic disorder
    F15.6  Mental and behavioural disorders due to use of other stimulants, including caffeine: Amnesic syndrome
    F15.7  Mental and behavioural disorders due to use of other stimulants, including caffeine: Residual and late-onset psychotic disorder
    F15.8  Mental and behavioural disorders due to use of other stimulants, including caffeine: Other mental and behavioural disorders
    F15.9  Mental and behavioural disorders due to use of other stimulants, including caffeine: Unspecified mental and behavioural disorder
  F16  Mental and behavioural disorders due to use of hallucinogens
    F16.0  Mental and behavioural disorders due to use of hallucinogens: Acute intoxication
    F16.1  Mental and behavioural disorders due to use of hallucinogens: Harmful use
    F16.2  Mental and behavioural disorders due to use of hallucinogens: Dependence syndrome
    F16.3  Mental and behavioural disorders due to use of hallucinogens: Withdrawal state
    F16.4  Mental and behavioural disorders due to use of hallucinogens: Withdrawal state with delirium
    F16.5  Mental and behavioural disorders due to use of hallucinogens: Psychotic disorder
    F16.6  Mental and behavioural disorders due to use of hallucinogens: Amnesic syndrome
    F16.7  Mental and behavioural disorders due to use of hallucinogens: Residual and late-onset psychotic disorder
    F16.8  Mental and behavioural disorders due to use of hallucinogens: Other mental and behavioural disorders
    F16.9  Mental and behavioural disorders due to use of hallucinogens: Unspecified mental and behavioural disorder
  F17  Mental and behavioural disorders due to use of tobacco
    F17.0  Mental and behavioural disorders due to use of tobacco: Acute intoxication
    F17.1  Mental and behavioural disorders due to use of tobacco: Harmful use
    F17.2  Mental and behavioural disorders due to use of tobacco: Dependence syndrome
    F17.3  Mental and behavioural disorders due to use of tobacco: Withdrawal state
    F17.4  Mental and behavioural disorders due to use of tobacco: Withdrawal state with delirium
    F17.5  Mental and behavioural disorders due to use of tobacco: Psychotic disorder
    F17.6  Mental and behavioural disorders due to use of tobacco: Amnesic syndrome
    F17.7  Mental and behavioural disorders due to use of tobacco: Residual and late-onset psychotic disorder
    F17.8  Mental and behavioural disorders due to use of tobacco: Other mental and behavioural disorders
    F17.9  Mental and behavioural disorders due to use of tobacco: Unspecified mental and behavioural disorder
  F18  Mental and behavioural disorders due to use of volatile solvents
    F18.0  Mental and behavioural disorders due to use of volatile solvents: Acute intoxication
    F18.1  Mental and behavioural disorders due to use of volatile solvents: Harmful use
    F18.2  Mental and behavioural disorders due to use of volatile solvents: Dependence syndrome
    F18.3  Mental and behavioural disorders due to use of volatile solvents: Withdrawal state
    F18.4  Mental and behavioural disorders due to use of volatile solvents: Withdrawal state with delirium
    F18.5  Mental and behavioural disorders due to use of volatile solvents: Psychotic disorder
    F18.6  Mental and behavioural disorders due to use of volatile solvents: Amnesic syndrome
    F18.7  Mental and behavioural disorders due to use of volatile solvents: Residual and late-onset psychotic disorder
    F18.8  Mental and behavioural disorders due to use of volatile solvents: Other mental and behavioural disorders
    F18.9  Mental and behavioural disorders due to use of volatile solvents: Unspecified mental and behavioural disorder
  F19  Mental and behavioural disorders due to multiple drug use and use of other psychoactive substances
    F19.0  Mental and behavioural disorders due to multiple drug use and use of other psychoactive substances: Acute intoxication
    F19.1  Mental and behavioural disorders due to multiple drug use and use of other psychoactive substances: Harmful use
    F19.2  Mental and behavioural disorders due to multiple drug use and use of other psychoactive substances: Dependence syndrome
    F19.3  Mental and behavioural disorders due to multiple drug use and use of other psychoactive substances: Withdrawal state
    F19.4  Mental and behavioural disorders due to multiple drug use and use of other psychoactive substances: Withdrawal state with delirium
    F19.5  Mental and behavioural disorders due to multiple drug use and use of other psychoactive substances: Psychotic disorder
    F19.6  Mental and behavioural disorders due to multiple drug use and use of other psychoactive substances: Amnesic syndrome
    F19.7  Mental and behavioural disorders due to multiple drug use and use of other psychoactive substances: Residual and late-onset psychotic disorder
    F19.8  Mental and behavioural disorders due to multiple drug use and use of other psychoactive substances: Other mental and behavioural disorders
    F19.9  Mental and behavioural disorders due to multiple drug use and use of other psychoactive substances: Unspecified mental and behavioural disorder
F20-F29  Schizophrenia, schizotypal and delusional disorders
  F20  Schizophrenia
    F20.0  Paranoid schizophrenia
    F20.1  Hebephrenic schizophrenia
    F20.2  Catatonic schizophrenia
    F20.3  Undifferentiated schizophrenia
    F20.4  Post-schizophrenic depression
    F20.5  Residual schizophrenia
    F20.6  Simple schizophrenia
    F20.8  Other schizophrenia
    F20.9  Schizophrenia, unspecified
  F21  Schizotypal disorder
  F22  Persistent delusional disorders
    F22.0  Delusional disorder
    F22.8  Other persistent delusional disorders
    F22.9  Persistent delusional disorder, unspecified
  F23  Acute and transient psychotic disorders
    F23.0  Acute polymorphic psychotic disorder without symptoms of schizophrenia
    F23.1  Acute polymorphic psychotic disorder with symptoms of schizophrenia
    F23.2  Acute schizophrenia-like psychotic disorder
    F23.3  Other acute predominantly delusional psychotic disorders
    F23.8  Other acute and transient psychotic disorders
    F23.9  Acute and transient psychotic disorder, unspecified
  F24  Induced delusional disorder
  F25  Schizoaffective disorders
    F25.0  Schizoaffective disorder, manic type
    F25.1  Schizoaffective disorder, depressive type
    F25.2  Schizoaffective disorder, mixed type
    F25.8  Other schizoaffective disorders
    F25.9  Schizoaffective disorder, unspecified
  F28  Other nonorganic psychotic disorders
  F29  Unspecified nonorganic psychosis
F30-F39  Mood [affective] disorders
  F30  Manic episode
    F30.0  Hypomania
    F30.1  Mania without psychotic symptoms
    F30.2  Mania with psychotic symptoms
    F30.8  Other manic episodes
    F30.9  Manic episode, unspecified
  F31  Bipolar affective disorder
    F31.0  Bipolar affective disorder, current episode hypomanic
    F31.1  Bipolar affective disorder, current episode manic without psychotic symptoms
    F31.2  Bipolar affective disorder, current episode manic with psychotic symptoms
    F31.3  Bipolar affective disorder, current episode mild or moderate depression
    F31.4  Bipolar affective disorder, current episode severe depression without psychotic symptoms
    F31.5  Bipolar affective disorder, current episode severe depression with psychotic symptoms
    F31.6  Bipolar affective disorder, current episode mixed
    F31.7  Bipolar affective disorder, currently in remission
    F31.8  Other bipolar affective disorders
    F31.9  Bipolar affective disorder, unspecified
  F32  Depressive episode
    F32.0  Mild depressive episode
    F32.1  Moderate depressive episode
    F32.2  Severe depressive episode without psychotic symptoms
    F32.3  Severe depressive episode with psychotic symptoms
    F32.8  Other depressive episodes
    F32.9  Depressive episode, unspecified
  F33  Recurrent depressive disorder
    F33.0  Recurrent depressive disorder, current episode mild
    F33.1  Recurrent depressive disorder, current episode moderate
    F33.2  Recurrent depressive disorder, current episode severe without psychotic symptoms
    F33.3  Recurrent depressive disorder, current episode severe with psychotic symptoms
    F33.4  Recurrent depressive disorder, currently in remission
    F33.8  Other recurrent depressive disorders
    F33.9  Recurrent depressive disorder, unspecified
  F34  Persistent mood [affective] disorders
    F34.0  Cyclothymia
    F34.1  Dysthymia
    F34.8  Other persistent mood [affective] disorders
    F34.9  Persistent mood [affective] disorder, unspecified
  F38  Other mood [affective] disorders
    F38.0  Other single mood [affective] disorders
    F38.1  Other recurrent mood [affective] disorders
    F38.8  Other specified mood [affective] disorders
  F39  Unspecified mood [affective] disorder
F40-F48  Neurotic, stress-related and somatoform disorders
  F40  Phobic anxiety disorders
    F40.0  Agoraphobia
    F40.1  Social phobias
    F40.2  Specific (isolated) phobias
    F40.8  Other phobic anxiety disorders
    F40.9  Phobic anxiety disorder, unspecified
  F41  Other anxiety disorders
    F41.0  Panic disorder [episodic paroxysmal anxiety]
    F41.1  Generalized anxiety disorder
    F41.2  Mixed anxiety and depressive disorder
    F41.3  Other mixed anxiety disorders
    F41.8  Other specified anxiety disorders
    F41.9  Anxiety disorder, unspecified
  F42  Obsessive-compulsive disorder
    F42.0  Predominantly obsessional thoughts or ruminations
    F42.1  Predominantly compulsive acts [obsessional rituals]
    F42.2  Mixed obsessional thoughts and acts
    F42.8  Other obsessive-compulsive disorders
    F42.9  Obsessive-compulsive disorder, unspecified
  F43  Reaction to severe stress, and adjustment disorders
    F43.0  Acute stress reaction
    F43.1  Post-traumatic stress disorder
    F43.2  Adjustment disorders
    F43.8  Other reactions to severe stress
    F43.9  Reaction to severe stress, unspecified
  F44  Dissociative [conversion] disorders
    F44.0  Dissociative amnesia
    F44.1  Dissociative fugue
    F44.2  Dissociative stupor
    F44.3  Trance and possession disorders
    F44.4  Dissociative motor disorders
    F44.5  Dissociative convulsions
    F44.6  Dissociative anaesthesia and sensory loss
    F44.7  Mixed dissociative [conversion] disorders
    F44.8  Other dissociative [conversion] disorders
    F44.9  Dissociative [conversion] disorder, unspecified
  F45  Somatoform disorders
    F45.0  Somatization disorder
    F45.1  Undifferentiated somatoform disorder
    F45.2  Hypochondriacal disorder
    F45.3  Somatoform autonomic dysfunction
    F45.4  Persistent somatoform pain disorder
    F45.8  Other somatoform disorders
    F45.9  Somatoform disorder, unspecified
  F48  Other neurotic disorders
    F48.0  Neurasthenia
    F48.1  Depersonalization-derealization syndrome
    F48.8  Other specified neurotic disorders
    F48.9  Neurotic disorder, unspecified
F50-F59  Behavioural syndromes associated with physiological disturbances and physical factors
  F50  Eating disorders
    F50.0  Anorexia nervosa
    F50.1  Atypical anorexia nervosa
    F50.2  Bulimia nervosa
    F50.3  Atypical bulimia nervosa
    F50.4  Overeating associated with other psychological disturbances
    F50.5  Vomiting associated with other psychological disturbances
    F50.8  Other eating disorders
    F50.9  Eating disorder, unspecified
  F51  Nonorganic sleep disorders
    F51.0  Nonorganic insomnia
    F51.1  Nonorganic hypersomnia
    F51.2  Nonorganic disorder of the sleep-wake schedule
    F51.3  Sleepwalking [somnambulism]
    F51.4  Sleep terrors [night terrors]
    F51.5  Nightmares
    F51.8  Other nonorganic sleep disorders
    F51.9  Nonorganic sleep disorder, unspecified
  F52  Sexual dysfunction, not caused by organic disorder or disease
    F52.0  Lack or loss of sexual desire
    F52.1  Sexual aversion and lack of sexual enjoyment
    F52.2  Failure of genital response
    F52.3  Orgasmic dysfunction
    F52.4  Premature ejaculation
    F52.5  Nonorganic vaginismus
    F52.6  Nonorganic dyspareunia
    F52.7  Excessive sexual drive
    F52.8  Other sexual dysfunction, not caused by organic disorder or disease
    F52.9  Unspecified sexual dysfunction, not caused by organic disorder or disease
  F53  Mental and behavioural disorders associated with the puerperium, not elsewhere classified
    F53.0  Mild mental and behavioural disorders associated with the puerperium, not elsewhere classified
    F53.1  Severe mental and behavioural disorders associated with the puerperium, not elsewhere classified
    F53.8  Other mental and behavioural disorders associated with the puerperium, not elsewhere classified
    F53.9  Puerperal mental disorder, unspecified
  F54  Psychological and behavioural factors associated with disorders or diseases classified elsewhere
  F55  Abuse of non-dependence-producing substances
  F59  Unspecified behavioural syndromes associated with physiological disturbances and physical factors
F60-F69  Disorders of adult personality and behaviour
  F60  Specific personality disorders
    F60.0  Paranoid personality disorder
    F60.1  Schizoid personality disorder
    F60.2  Dissocial personality disorder
    F60.3  Emotionally unstable personality disorder
    F60.4  Histrionic personality disorder
    F60.5  Anankastic personality disorder
    F60.6  Anxious [avoidant] personality disorder
    F60.7  Dependent personality disorder
    F60.8  Other specific personality disorders
    F60.9  Personality disorder, unspecified
  F61  Mixed and other personality disorders
  F62  Enduring personality changes, not attributable to brain damage and disease
    F62.0  Enduring personality change after catastrophic experience
    F62.1  Enduring personality change after psychiatric illness
    F62.8  Other enduring personality changes
    F62.9  Enduring personality change, unspecified
  F63  Habit and impulse disorders
    F63.0  Pathological gambling
    F63.1  Pathological fire-setting [pyromania]
    F63.2  Pathological stealing [kleptomania]
    F63.3  Trichotillomania
    F63.8  Other habit and impulse disorders
    F63.9  Habit and impulse disorder, unspecified
  F64  Gender identity disorders
    F64.0  Transsexualism
    F64.1  Dual-role transvestism
    F64.2  Gender identity disorder of childhood
    F64.8  Other gender identity disorders
    F64.9  Gender identity disorder, unspecified
  F65  Disorders of sexual preference
    F65.0  Fetishism
    F65.1  Fetishistic transvestism
    F65.2  Exhibitionism
    F65.3  Voyeurism
    F65.4  Paedophilia
    F65.5  Sadomasochism
    F65.6  Multiple disorders of sexual preference
    F65.8  Other disorders of sexual preference
    F65.9  Disorder of sexual preference, unspecified
  F66  Psychological and behavioural disorders associated with sexual development and orientation
    F66.0  Sexual maturation disorder
    F66.1  Egodystonic sexual orientation
    F66.2  Sexual relationship disorder
    F66.8  Other psychosexual development disorders
    F66.9  Psychosexual development disorder, unspecified
  F68  Other disorders of adult personality and behaviour
    F68.0  Elaboration of physical symptoms for psychological reasons
    F68.1  Intentional production or feigning of symptoms or disabilities, either physical or psychological [factitious disorder]
    F68.8  Other specified disorders of adult personality and behaviour
  F69  Unspecified disorder of adult personality and behaviour
F70-F79  Mental retardation
  F70  Mild mental retardation
    F70.0  Mild mental retardation: With the statement of no, or minimal, impairment of behaviour
    F70.1  Mild mental retardation: Significant impairment of behaviour requiring attention or treatment
    F70.8  Mild mental retardation: Other impairments of behaviour
    F70.9  Mild mental retardation: Without mention of impairment of behaviour
  F71  Moderate mental retardation
    F71.0  Moderate mental retardation: With the statement of no, or minimal, impairment of behaviour
    F71.1  Moderate mental retardation: Significant impairment of behaviour requiring attention or treatment
    F71.8  Moderate mental retardation: Other impairments of behaviour
    F71.9  Moderate mental retardation: Without mention of impairment of behaviour
  F72  Severe mental retardation
    F72.0  Severe mental retardation: With the statement of no, or minimal, impairment of behaviour
    F72.1  Severe mental retardation: Significant impairment of behaviour requiring attention or treatment
    F72.8  Severe mental retardation: Other impairments of behaviour
    F72.9  Severe mental retardation: Without mention of impairment of behaviour
  F73  Profound mental retardation
    F73.0  Profound mental retardation: With the statement of no, or minimal, impairment of behaviour
    F73.1  Profound mental retardation: Significant impairment of behaviour requiring attention or treatment
    F73.8  Profound mental retardation: Other impairments of behaviour
    F73.9  Profound mental retardation: Without mention of impairment of behaviour
  F78  Other mental retardation
    F78.0  Other mental retardation: With the statement of no, or minimal, impairment of behaviour
    F78.1  Other mental retardation: Significant impairment of behaviour requiring attention or treatment
    F78.8  Other mental retardation: Other impairments of behaviour
    F78.9  Other mental retardation: Without mention of impairment of behaviour
  F79  Unspecified mental retardation
    F79.0  Unspecified mental retardation: With the statement of no, or minimal, impairment of behaviour
    F79.1  Unspecified mental retardation: Significant impairment of behaviour requiring attention or treatment
    F79.8  Unspecified mental retardation: Other impairments of behaviour
    F79.9  Unspecified mental retardation: Without mention of impairment of behaviour
F80-F89  Disorders of psychological development
  F80  Specific developmental disorders of speech and language
    F80.0  Specific speech articulation disorder
    F80.1  Expressive language disorder
    F80.2  Receptive language disorder
    F80.3  Acquired aphasia with epilepsy [Landau-Kleffner]
    F80.8  Other developmental disorders of speech and language
    F80.9  Developmental disorder of speech and language, unspecified
  F81  Specific developmental disorders of scholastic skills
    F81.0  Specific reading disorder
    F81.1  Specific spelling disorder
    F81.2  Specific disorder of arithmetical skills
    F81.3  Mixed disorder of scholastic skills
    F81.8  Other developmental disorders of scholastic skills
    F81.9  Developmental disorder of scholastic skills, unspecified
  F82  Specific developmental disorder of motor function
  F83  Mixed specific developmental disorders
  F84  Pervasive developmental disorders
    F84.0  Childhood autism
    F84.1  Atypical autism
    F84.2  Rett syndrome
    F84.3  Other childhood disintegrative disorder
    F84.4  Overactive disorder associated with mental retardation and stereotyped movements
    F84.5  Asperger syndrome
    F84.8  Other pervasive developmental disorders
    F84.9  Pervasive developmental disorder, unspecified
  F88  Other disorders of psychological development
  F89  Unspecified disorder of psychological development
F90-F98  Behavioural and emotional disorders with onset usually occurring in childhood and adolescence
  F90  Hyperkinetic disorders
    F90.0  Disturbance of activity and attention
    F90.1  Hyperkinetic conduct disorder
    F90.8  Other hyperkinetic disorders
    F90.9  Hyperkinetic disorder, unspecified
  F91  Conduct disorders
    F91.0  Conduct disorder confined to the family context
    F91.1  Unsocialized conduct disorder
    F91.2  Socialized conduct disorder
    F91.3  Oppositional defiant disorder
    F91.8  Other conduct disorders
    F91.9  Conduct disorder, unspecified
  F92  Mixed disorders of conduct and emotions
    F92.0  Depressive conduct disorder
    F92.8  Other mixed disorders of conduct and emotions
    F92.9  Mixed disorder of conduct and emotions, unspecified
  F93  Emotional disorders with onset specific to childhood
    F93.0  Separation anxiety disorder of childhood
    F93.1  Phobic anxiety disorder of childhood
    F93.2  Social anxiety disorder of childhood
    F93.3  Sibling rivalry disorder
    F93.8  Other childhood emotional disorders
    F93.9  Childhood emotional disorder, unspecified
  F94  Disorders of social functioning with onset specific to childhood and adolescence
    F94.0  Elective mutism
    F94.1  Reactive attachment disorder of childhood
    F94.2  Disinhibited attachment disorder of childhood
    F94.8  Other childhood disorders of social functioning
    F94.9  Childhood disorder of social functioning, unspecified
  F95  Tic disorders
    F95.0  Transient tic disorder
    F95.1  Chronic motor or vocal tic disorder
    F95.2  Combined vocal and multiple motor tic disorder [de la Tourette]
    F95.8  Other tic disorders
    F95.9  Tic disorder, unspecified
  F98  Other behavioural and emotional disorders with onset usually occurring in childhood and adolescence
    F98.0  Nonorganic enuresis
    F98.1  Nonorganic encopresis
    F98.2  Feeding disorder of infancy and childhood
    F98.3  Pica of infancy and childhood
    F98.4  Stereotyped movement disorders
    F98.5  Stuttering [stammering]
    F98.6  Cluttering
    F98.8  Other specified behavioural and emotional disorders with onset usually occurring in childhood and adolescence
    F98.9  Unspecified behavioural and emotional disorders with onset usually occurring in childhood and adolescence
F99-F99  Unspecified mental disorder
  F99  Mental disorder, not otherwise specified

6. Diseases of the nervous system (G00-G99)
G00-G09  Inflammatory diseases of the central nervous system
  G00  Bacterial meningitis, not elsewhere classified
    G00.0  Haemophilus meningitis
    G00.1  Pneumococcal meningitis
    G00.2  Streptococcal meningitis
    G00.3  Staphylococcal meningitis
    G00.8  Other bacterial meningitis
    G00.9  Bacterial meningitis, unspecified
  G01  Meningitis in bacterial diseases classified elsewhere
  G02  Meningitis in other infectious and parasitic diseases classified elsewhere
    G02.0  Meningitis in viral diseases classified elsewhere
    G02.1  Meningitis in mycoses
    G02.8  Meningitis in other specified infectious and parasitic diseases classified elsewhere
  G03  Meningitis due to other and unspecified causes
    G03.0  Nonpyogenic meningitis
    G03.1  Chronic meningitis
    G03.2  Benign recurrent meningitis [Mollaret]
    G03.8  Meningitis due to other specified causes
    G03.9  Meningitis, unspecified
  G04  Encephalitis, myelitis and encephalomyelitis
    G04.0  Acute disseminated encephalitis
    G04.1  Tropical spastic paraplegia
    G04.2  Bacterial meningoencephalitis and meningomyelitis, not elsewhere classified
    G04.8  Other encephalitis, myelitis and encephalomyelitis
    G04.9  Encephalitis, myelitis and encephalomyelitis, unspecified
  G05  Encephalitis, myelitis and encephalomyelitis in diseases classified elsewhere
    G05.0  Encephalitis, myelitis and encephalomyelitis in bacterial diseases classified elsewhere
    G05.1  Encephalitis, myelitis and encephalomyelitis in viral diseases classified elsewhere
    G05.2  Encephalitis, myelitis and encephalomyelitis in other infectious and parasitic diseases classified elsewhere
    G05.8  Encephalitis, myelitis and encephalomyelitis in other diseases classified elsewhere
